2-deoxy-D-ribose 1-phosphate degradation in Staphylococcus haemolyticus (strain JCSC1435)

Class: Carbohydrate degradation

Sub-pathway: D-glyceraldehyde 3-phosphate and acetaldehyde from 2-deoxy-alpha-D-ribose 1-phosphate
Step 1 of 2: Phosphopentomutase, gene deoB (SH0899), UniProt Q4L817, EC 5.4.2.7
  2-deoxy-alpha-D-ribose 1-phosphate = 2-deoxy-D-ribose 5-phosphate [RHEA:27658]
  alpha-D-ribose 1-phosphate = D-ribose 5-phosphate [RHEA:18793]
  Cofactors: Mn(2+)
  Location: Cytoplasm
  Evidence for the pathway: by sequence model
Step 2 of 2: Deoxyribose-phosphate aldolase, gene deoC (SH0897), UniProt Q4L819, EC 4.1.2.4
  2-deoxy-D-ribose 5-phosphate = D-glyceraldehyde 3-phosphate + acetaldehyde [RHEA:12821]
  Location: Cytoplasm
  Function: Catalyzes a reversible aldol reaction between acetaldehyde and D-glyceraldehyde 3-phosphate to generate 2-deoxy-D-ribose 5-phosphate.
  Evidence for the pathway: by sequence model
